Candidate Homo sapiens genes, from OCR of the figure and alias matching: STAT3, JAK1, JAK2, OSMR, GRB2

Caption: Interleukin-31 acts through three signaling pathways: Jak/STAT pathway, PI3K/AKT pathway and MAPK pathway.
Paper: Structures and biological functions of IL-31 and IL-31 receptors. Qing Zhang, et al. Cytokine Growth Factor Rev. ;19(5-6):347-356. PMC2659402, Fig. 3
Pathway figure: Interleukin-31 acts through three signaling pathways: Jak/STAT pathway, PI3K/AKT pathway and MAPK pathway
